L-arginine biosynthesis in Verminephrobacter eiseniae (strain EF01-2)

Class: Amino-acid biosynthesis

Sub-pathway: N(2)-acetyl-L-ornithine from L-glutamate
Step 2 of 4: Acetylglutamate kinase, gene argB (Veis_1226), UniProt A1WH89, EC 2.7.2.8
  N-acetyl-L-glutamate + ATP = N-acetyl-L-glutamyl 5-phosphate + ADP [RHEA:14629]
  Location: Cytoplasm
  Function: Catalyzes the ATP-dependent phosphorylation of N-acetyl-L-glutamate.
  Evidence for the pathway: by sequence model
